Arachidonic acid metabolism

ModelSEED model template for fungi. Each reaction is followed by the functional roles that bring it into a model.

2 O2 + Arachidonate <=> PGG2 (rxn01163; conditional)
O2 + Arachidonate <=> 15(S)-HPETE (rxn01164; conditional)
  requires: arachidonate 15-lipoxygenase (EC 1.13.11.33)
2 GSH + 15(S)-HPETE <=> H2O + Oxidized glutathione + 15(S)-HETE (rxn04841; conditional)
  requires: glutathione peroxidase (EC 1.11.1.9)
NAD + 15(S)-HETE <=> NADH + H+ + 15-OxoETE (rxn03112; conditional)
  requires: 15-hydroxyicosatetraenoate dehydrogenase (EC 1.1.1.232)
NADP + 15(S)-HETE <=> NADPH + H+ + 15-OxoETE (rxn03113; conditional)
  requires: 15-hydroxyicosatetraenoate dehydrogenase (EC 1.1.1.232)
O2 + Arachidonate <=> 8(R)-HPETE (rxn01165; conditional)
  requires: arachidonate 8-lipoxygenase (EC 1.13.11.40)
O2 + Arachidonate <=> 5(S)-HPETE (rxn01166; conditional)
  requires: arachidonate 5-lipoxygenase (EC 1.13.11.34)
5(S)-HPETE <=> H2O + LTA4 (rxn02193; conditional)
  requires: arachidonate 5-lipoxygenase (EC 1.13.11.34)
H2O + LTA4 <=> Leukotriene B4 (rxn02192; conditional)
  requires: leukotriene-A4 hydrolase (EC 3.3.2.6)
NADPH + O2 + H+ + Leukotriene B4 <=> H2O + NADP + 20-OH-LTB4 (rxn02726; conditional)
O2 + Arachidonate <=> 12(S)-HPETE (rxn01167; conditional)
  requires: arachidonate 12-lipoxygenase (EC 1.13.11.31)
12(S)-HPETE <=> Hepoxilin A3 (rxn04845; conditional)
Prostaglandin H2 <=> Dinoprostone (rxn01622; conditional)
Dinoprostone <=> H2O + PGA2 (rxn01882; gapfilling)
PGA2 <=> PGC2 (rxn03428; gapfilling)
PGB2 <=> PGC2 (rxn03429; gapfilling)
Prostaglandin H2 <=> Prostaglandin D2 (rxn01623; conditional)
Prostaglandin D2 <=> H2O + PGJ2 (rxn02019; gapfilling)
PGJ2 <=> delta-12-PGJ2 (rxn03430; gapfilling)
delta-12-PGJ2 <=> H2O + 15-Deoxy-PGJ2 (rxn04870; gapfilling)
Prostaglandin H2 <=> PGI2 (rxn01624; conditional)
Prostaglandin H2 <=> Thromboxane A2 (rxn01625; conditional)
H2O + Thromboxane A2 <=> Thromboxane B2 (rxn02734; gapfilling)
NADP + PGF2a <=> NADPH + H+ + Dinoprostone (rxn01881; conditional)
  requires: carbonyl reductase (NADPH) (EC 1.1.1.184) OR prostaglandin-E2 9-reductase (EC 1.1.1.189)
NAD + PGF2a <=> NADH + H+ + 15-Keto-PGF2a (rxn01941; conditional)
  requires: 15-hydroxyprostaglandin dehydrogenase (NAD+) (EC 1.1.1.141) OR 15-hydroxyprostaglandin-D dehydrogenase (NADP+) (EC 1.1.1.196)
H2O + PGI2 <=> 6-Keto-PGF1a (rxn02514; gapfilling)
H2O + 5,6-Epoxytetraene <=> LXA4 (rxn04838; conditional)
H2O + 5,6-Epoxytetraene <=> LXB4 (rxn04839; conditional)
O2 + Arachidonate <=> 12(R)-HPETE (rxn04844; gapfilling)
NADPH + O2 + H+ + Arachidonate <=> H2O + NADP + 20-HETE (rxn04847; conditional)
NADPH + O2 + H+ + Arachidonate <=> H2O + NADP + 19(S)-HETE (rxn04852; conditional)
  requires: unspecific monooxygenase (EC 1.14.14.1)
O2 + Arachidonate <=> 11(R)-HPETE (rxn04853; gapfilling)
NADPH + O2 + H+ + Arachidonate <=> H2O + NADP + 14,15-EET (rxn04854; conditional)
  requires: unspecific monooxygenase (EC 1.14.14.1)
H2O + 14,15-EET <=> 14,15-DHET (rxn04911; conditional)
  requires: soluble epoxide hydrolase (EC 3.3.2.10)
O2 + Arachidonate <=> 9(S)-HPETE (rxn04855; gapfilling)
NADPH + O2 + H+ + Arachidonate <=> H2O + NADP + 11,12-EET (rxn04856; conditional)
  requires: unspecific monooxygenase (EC 1.14.14.1)
H2O + 11,12-EET <=> 11,12-DHET (rxn04912; conditional)
  requires: soluble epoxide hydrolase (EC 3.3.2.10)
NADPH + O2 + H+ + Arachidonate <=> H2O + NADP + 8,9-EET (rxn04857; conditional)
  requires: unspecific monooxygenase (EC 1.14.14.1)
H2O + 8,9-EET <=> 8,9-DHET (rxn04913; conditional)
  requires: soluble epoxide hydrolase (EC 3.3.2.10)
NADPH + O2 + H+ + Arachidonate <=> H2O + NADP + 5,6-EET (rxn04858; conditional)
  requires: unspecific monooxygenase (EC 1.14.14.1)
H2O + 5,6-EET <=> 5,6-DHET (rxn04914; conditional)
  requires: soluble epoxide hydrolase (EC 3.3.2.10)
O2 + Arachidonate <=> 8(S)-HPETE (rxn04859; gapfilling)
NADPH + O2 + H+ + Arachidonate <=> H2O + NADP + 16(R)-HETE (rxn04860; conditional)
  requires: unspecific monooxygenase (EC 1.14.14.1)
NADP + 11-epi-PGF2a <=> NADPH + H+ + Prostaglandin D2 (rxn11966; conditional)
  requires: prostaglandin-F synthase (EC 1.1.1.188)
GSH + LTA4 <=> Leukotriene C4 (rxn02194; conditional)
Leukotriene C4 + Amino acid <=> LTD4 + 5-L-Glutamyl amino acid (rxn11577; conditional)
H2O + LTD4 <=> Glycine + LTE4 (rxn03427; conditional)
NADPH + O2 + H+ + LTE4 <=> H2O + NADP + 20-OH-LTE4 (rxn02967; conditional)
L-Glutamate + LTE4 <=> H2O + LTF4 (rxn03523; conditional)
2 GSH + 5(S)-HPETE <=> H2O + Oxidized glutathione + 5-HETE (rxn04840; conditional)
  requires: glutathione peroxidase (EC 1.11.1.9)
H2O + Hepoxilin B3 <=> Trioxilin B3 (rxn04843; conditional)
12(S)-HPETE <=> Hepoxilin B3 (rxn04846; conditional)
15(S)-HPETE <=> 15H-11,12-EETA (rxn04848; conditional)
  requires: unspecific monooxygenase (EC 1.14.14.1)
H2O + 15H-11,12-EETA <=> 11,12,15-THETA (rxn04850; conditional)
  requires: unspecific monooxygenase (EC 1.14.14.1)
15(S)-HPETE <=> 11H-14,15-EETA (rxn04849; conditional)
  requires: unspecific monooxygenase (EC 1.14.14.1)
H2O + 11H-14,15-EETA <=> 11,14,15-THETA (rxn04851; conditional)
  requires: unspecific monooxygenase (EC 1.14.14.1)